Kinetic measurements of one enzymatic reaction
Escherichia coli: dihydroorotate dehydrogenase (fumarate) (EC 1.3.98.1), pyrD (P0A7E1). Source: Mechanism of flavin reduction in class 2 dihydroorotate dehydrogenases (PMID 17154530).
  - forward direction; rate const. 0.882 ± 0.004 s^-1, concentration(L-Dihydroorotate) 0 to 0.0002 M
  - forward direction; rate const. 40 ± 2 s^-1, concentration(L-Dihydroorotate) 0 to 0.0002 M
  - forward direction; rate const. 242 ± 3 s^-1, concentration(L-Dihydroorotate) 0 to 0.004 M
  - forward direction; rate const. 0.276 ± 0.005 s^-1, concentration(L-Dihydroorotate) 0 to 0.0002 M
  - forward direction; concentration(L-Dihydroorotate) 0 to 0.0002 M, rate const. 14 ± 0.2 s^-1
  - forward direction; rate const. 221 ± 2 s^-1, concentration(L-Dihydroorotate) 0 to 0.004 M
  - forward direction; rate const. 0.203 ± 0.007 s^-1, concentration(L-Dihydroorotate) 0 to 0.0002 M
  - forward direction; concentration(L-Dihydroorotate) 0 to 0.0002 M, rate const. 11.2 ± 0.1 s^-1
  - forward direction; concentration(L-Dihydroorotate) 0 to 0.004 M, rate const. 127 ± 3 s^-1

Reaction: Riboflavin-5-phosphate + L-Dihydroorotate <-> Orotate + Reduced FMN (SABIO-RK)